CTNNBL1 (catenin, beta like 1)
Signalling relations curated in SPIKE. Organism: Homo sapiens.

- Interacts with: SF3A2 [PMID 17332742]; SPP1 (IP) [PMID 16189514, 16713569]